Candidate Homo sapiens genes, from OCR of the figure and alias matching: APOB, PC, LDLR, SP1

Caption: Proposed Receptor Ck – dependent signaling pathway involved in hTERT gene regulation at the transcriptional level. [LDL-low density lipoproteins; C-cholesterol moiety; RCk-Receptor Ck; PC-phosphatidylcholine; PLD-phospholipase D; PA-phosphatidic acid; DAGK-diacylglycerol kinase; PAP-phosphatidic acid phosphohydrolase; DAG-diacylglycerol; PKC-protein kinase C; PPARγ-peroxisome proliferator activated receptor γ; NF-κB-nuclear factor -κB; hTERT-human telomerase reverse transcriptase; T-transcription; LDLR-low density lipoprotein receptor; ApoB-apolipoprotein B; EGTA-ethyleneglycol-bis-(β-aminoethylether)-N,N,N',N'-tetraacetic acid; AbRCk-antibody against Receptor Ck; 25OH-C -25hydroxycholesterol; PROP-propranolol; PMA-phorbol 12-myristate 13-acetate; PIO-pioglitazone]
Paper: Receptor Ck-dependent signaling regulates hTERT gene transcription. Kavleen Sikand, et al. BMC Cell Biol. 2006;7:2-2. PMC1351175, Figure 11
Pathway figure: Proposed Receptor Ck – dependent signaling pathway involved in hTERT gene regulation at the transcriptional level
